Pathway figure: Global Effect of Inauhzin on Human p53-Responsive Transcriptome
Paper: Global Effect of Inauhzin on Human p53-Responsive Transcriptome. Jun-Ming Liao, et al. PLoS One. 2012;7(12):e52172. PMC3528779, F6
Automatic matches of the figure's words to Homo sapiens gene names (unchecked): CDK2, AMT, ATM, ATR, BID, MYC, CASP3, PERP, TSC2, PTEN, COP1

Caption: The p53 signaling pathway identified by Pathway-Express analysis. Pathway-Express analysis was performed on the INZ-up-regulated genes. Among the most significant KEGG pathways predicted to be relevant to NZ treatment was the p53 signaling pathway. In red square are the genes that were up-regulated by INZ.
